nbl1 (ZFIN:ZDB-GENE-040426-2357)
GO-CAM causal activity model. Organism: Danio rerio.

Annotated activities:
- nbl1 acts causally upstream of or within semicircular canal development [mutant phenotype: PMID 19320994]
- nbl1 acts causally upstream of or within semicircular canal formation [mutant phenotype: PMID 21129728]